Increase, Lipid peroxidation leads to Increased, histomorphological alteration of testis
Key event relationship 3117, AOP-Wiki
Upstream event: Increase, Lipid peroxidation
Downstream event: Increased, histomorphological alteration of testis

Taxa (evidence): Murinae gen. sp. (high)
Life stages: Adult, reproductively mature (high), Adult (high)
Sex: Male (high)

Part of:
- Essential element imbalance leads to reproductive failure via oxidative stress (AOP 521)

Evidence collection:
This KER was identified as part of an Environmental Protection Agency effort to increase the impact of AOPs published in the peer-reviewed literature, but heretofore unrepresented in the AOP-Wiki, by facilitating their entry and update. The originating work for this AOP was da Silva, J., Goncalves, R. V., de Melo, F. C. S. A., Sarandy, M. M., & da Matta, S. L. P. (2021). Cadmium exposure and testis susceptibility: A systematic review in murine models. Biological Trace Element Research, 199(7), 2663-2676. This publication, and the work cited within, were used create and support this AOP and its respective KE and KER pages.
Evidence for the originating publication was assembled using Medline/PubMed and Scopus in September 2018. For all databases, the search filters were based on three complementary levels: (i) animals, (ii) testis, and (iii) cadmium and studies that didn't evaluate the Cd exposure in the testicular histomorphology of murine models were excluded.